VRK1 (vaccinia related kinase 1)
Signalling relations curated in SPIKE. Organism: Homo sapiens.

- Upstream: ATR regulates (effect not stated) VRK1 by phosphorylation. Stokes et al (Comb Lab) [Stokes 2007, PMID 18077418]
- Interacts with: CAMSAP2 (IP) [PMID 16713569]